Organism: Homo sapiens

Regulation collected from pathway and interaction resources:
- SREBF2 (Sterol regulatory element-binding protein 2) induces transcription of [this gene product] [ARACNe-GTEx, DoRothEA-A, ENCODE-proximal, ExTRI, NTNU.Curated, SIGNOR, TFactS, DoRothEA confidence A; PMID 12083769, 17027328, 31848472]
- SREBF1 (Sterol regulatory element-binding protein 1) induces transcription of [this gene product] [ENCODE-proximal, ReMap, TFactS, DoRothEA confidence A; PMID 12083769, 17027328]
- ESR1 (Estrogen receptor) regulates transcription of [this gene product] [HTRIdb; PMID 18414489]
- FOXO1 (Forkhead box protein O1) represses transcription of [this gene product] [TFactS; PMID 16492665]
- NFYA (Nuclear transcription factor Y subunit alpha) induces transcription of [this gene product] [NTNU.Curated; PMID 12083769]
- Binding partners, no direction known: MARCHF6 [BioGRID, HINT; PMID 24449766, 24840124, 32170014, 36958722, 38195637]

Intercellular roles and location: intracellular, peripheral, receptor, transmembrane

Target: SQLE
Identifier: Q14534
Protein name: Squalene monooxygenase